Pathway figure: Prions activate a p38 MAPK synaptotoxic signaling pathway
Paper: Prions activate a p38 MAPK synaptotoxic signaling pathway. Cheng Fang, et al. PLoS Pathog. 2018 Sep;14(9):e1007283. PMC6147624, Fig 13
Text mining of the figure suggests these Homo sapiens genes: MAPK11, MAPK1, MAPK13, ACTG2, MAPK14, GRIN2D, MAPK3, ACTB, ACTC1, ACTG1, MAPK12, GRIN2B, GRIN2C, MAPK9, GRIN2A, MAPK8, ACTA2, ACTA1, GRIN3B, MAPK10, KCNA3, GRIN3A, GRIN1

Caption: The pathway is initiated by binding of PrPSc to endogenous, cell-surface PrPC. This binding event itself, or the subsequent conversion of PrPC to PrPSc, results in activation of NMDA and AMPA receptors with influx of calcium ions. Calcium influx leads to subsequent activation of p38 MAPK and MK2/3, collapse of the dendritic spine cytoskeleton, spine retraction, and decreases in synaptic transmission. Question marks indicate unknown components of the pathway.
